Organism: not recorded

Reactions catalysed
Nocardicin C + 2 NADPH + 2 Hydrogen Ion + 2 Oxygen <=> Nocardicin A + 2 NADP + 3 Water

Enzyme or complex: Cytochrome P450 (Amir_4596, UniProt C6WLN6)